Immune System Model (SBML model, repository sybila/biodivine-boolean-models) (part 1 of 3)

Publication: PMID 22871178

Compartments: extracellular; cytosol

Species
- Virus_IAV [extracellular]: symbol S_20; fixed. The innate immune response is the first unspecific defense of the host activated by pathogens like IAV. Once initiated, proinflammatory cytokines and chemokines are released as part of an inflammatory response, which attract immune cells such as macrophages or neutrophils to the source of infection. Among the cytokines, which are induced, the activated type I interferon (IFN) system represents the most powerful innate immune defense mechanism against IAV replication and spread. Influenza A viruses (IAV), family members of the Orthomyxoviridae, are the causative agents for the influenza, a dise
- Bacterium_Mtb [extracellular]: symbol S_29; fixed. Mycobacterium tuberculosis, the bacterial pathogen responsible for two million deaths per year, often causes asymptomatic or latent infection, with only ∼10% of those infected ever developing active disease. Hosts infected with M. tuberculosis mount a strong immune response, eliciting CD4+ and CD8+ T cells as well as antibodies specific for mycobacterial antigens. Mycobacterium tuberculosis is successful as a pathogen because of its ability to persist in an immunocompetent host. This bacterium lives within the macrophage, a cell whose function is the elimination of microbes.
- paramPV [extracellular]: symbol S_38; fixed. Parameter Node for HIV Progeny Virions
- Virus_HPV [extracellular]: symbol S_48; fixed. The innate immune responses involving macrophages, natural killer cells, and natural killer T cells may play a role in the first line of defense against HPV infection. In the second line of defense, adaptive immunity via cytotoxic T lymphocytes (CTLs) targeting HPV16 E2 and E6 proteins appears to eliminate cells infected with HPV16. However, HPV can evade host immune responses. First, HPV does not kill host cells during viral replication and therefore neither presents viral antigen nor induces inflammation. Human papillomavirus (HPV) is the most important etiological factor for cervical cancer
- Sporozoites_PF [extracellular]: symbol S_75; fixed. Human infectionbegins with the injection of sporozoites into the bloodstream by infected female Anopheles spp. mosquitoes during a blood meal. Sporozoites travel to the liver and initially invade hepatocytes and multiply, which is known as pre-erythrocytic development.
- Promastigotes_Leishmania [extracellular]: symbol S_96; fixed. Leishmania protozoa, the causative agent of leishmaniasis, are transmitted to mammalian hosts by the bite of infected phlebotomine sandflies.
- epithelial_set [extracellular]: symbol S_102; fixed. Epithelial cells comprise the skin and skin-like linings that coat internal organs, giving organs a protective barrier so they can function properly. Cells turn over very quickly in epithelia. To maintain healthy cell densities, an equal number of cells must divide and die. If that balance gets thrown off, inflammatory diseases or cancers can arise.
- Virus_EBOV [extracellular]: symbol S_106; fixed. Ebola virus is a highly virulent emerging pathogen and a causative agent of viral hemorrhagic fever Ebola virus is a member of the Filoviridae family, which are filamentous, negative-stranded RNA viruses that are known to cause severe human disease
- HealthyState [extracellular]: symbol S_112; fixed. Normal range of immune cells in healthy humans.
- Larvae_Helminth [extracellular]: symbol S_142; fixed. Helminthic parasites can trigger highly polarized immune responses typically associated with increased numbers of CD4(+) Th2 cells, eosinophils, mast cells, and basophils. Helminths are parasitic worms. They are the most common infectious agents of humans in developing countries and produce a global burden of disease that exceeds better-known conditions, including malaria and tuberculosis.
- Fungi_CandidaAlbicans [extracellular]: symbol S_146; fixed. Candida albicans is one of the most prominent human pathogens, and also colonizes the mucocutaneous surfaces of the oral cavity, gastrointestinal tract and vagina. Candida albicans is a component of the normal flora of the alimentary tract. This organism is also found on the mucocutaneous membranes of a healthy host. However, C. albicans can cause chronic superficial infections of the skin in persons with defects in T cell function
- erythrocyte_set [extracellular]: symbol S_157; fixed. Red Blood Cells (also called erythrocytes or RBCs) Known for their bright red color, red cells are the most abundant cell in the blood, accounting for about 30-36 percent of its volume.
- Virus_HIV [extracellular]: symbol S_158; fixed. Activation of innate cells and B and T cells is a feature of acute HIV infection of humans, and it persists to a varying degree into chronic infection. The dysregulation of immune cells is not limited to cells that are infected by, or are specific for, HIV. There is a positive correlation between markers of CD8+ T cell activation and HIV disease progression.
- Cell_Th1_Leishmania [cytosol]: symbol S_1; initial 0; levels 0-1. Monocytes infiltrate the site of infection and differentiate into dendritic cells (DCs). DCs become infected but fail to become activated, whereas local uninfected DCs upregulate major histocompatibility complex class II (MHC class II). Macrophages are also infected by the parasites. Uninfected DCs may pick up dead parasites or leishmanial antigen and become the critical antigen-presenting cells (APCs). CD4+ T cells are then activated and differentiate into T helper (TH1) cells, which produce interferon-γ (IFNγ), and this promotes parasite killing by infected cells and also further promotes th
- Cell_Epithelial_helminth [cytosol]: symbol S_2; initial 0; levels 0-1. Larvae helminth infect epithelial cells
- Cell_B_IAV [cytosol]: symbol S_3; initial 0; levels 0-1. Activated B cells proliferate and differentiate into antibody-producing cells, long-lived plasma cells after immunization or infection. B cells has both MHC I and MHC II on its surface.
- Cell_Dendritic_Healthy [cytosol]: symbol S_4; initial 0; levels 0-1. In the absence of external stimuli, DCs exist in a resting state in which they have only a limited ability to prime naive T cells. However, in response to infection, DCs undergo many phenotypic and functional changes, which coordinately result in an improved ability to interact with T cells and promote T cell clonal expansion and differentiation. This conversion of resting DCs into effector APCs is often loosely termed DC activation.
- Cell_LC_HPV [cytosol]: symbol S_5; initial 0; levels 0-1. In HPV infections, LC antigen presentation is delayed by HPV capsid direct inhibition of LC activation, HPV downregulation of keratinocyte cytokine secretion, and the absence of inflammation. Langerhans cell (LC) precursors are recruited to the epidermis by CCL20 constitutively expressed by KC
- Cell_Dendritic_PF [cytosol]: symbol S_6; initial 0; levels 0-1
- Cell_NK_IAV [cytosol]: symbol S_7; initial 0; levels 0-1
- Cell_Th1_IAV [cytosol]: symbol S_8; initial 0; levels 0-1
- IL25 [cytosol]: symbol S_9; initial 0; levels 0-1. IL-25 has also been shown to induce the activation of NF-κB for the production chemokine IL-8 IL-25 (IL-17E) is a novel Th2 proinflammatory cytokine belonging to a newly discovered member of the IL-17 cytokine family with IL-17 receptor homology 1 (Rh1) Interleukin (IL)-25, a novel Th2 cytokine, is capable of amplifying allergic inflammation.
- Cell_Basophil_Healthy [cytosol]: symbol S_10; initial 0; levels 0-1
- Apoptotic_Epithelial_IAV [cytosol]: symbol S_11; initial 0; levels 0-1. Apoptosis of host cells profoundly influences virus propagation and dissemination, events that are integral to influenza A virus (IAV) pathogenesis. The trigger for activation of apoptosis is regulated by an intricate interplay between cellular and viral proteins, with a strong bearing on IAV replication.
- Cell_ILC2_Healthy [cytosol]: symbol S_12; initial 0; levels 0-1. The group 2 ILC contains ILC2 that are activated by IL-25, IL-33 and TSLP, express GATA-3 and produce IL-4, IL-5 and IL-13.
- IgG [cytosol]: symbol S_13; initial 0; levels 0-1. IgG molecules are created and released by plasma B cells
- Cell_Neutrophil_Mtb [cytosol]: symbol S_14; initial 0; levels 0-1. Mtb activated Neutrophils
- IFNb [cytosol]: symbol S_15; initial 0; levels 0-1
- IL5 [cytosol]: symbol S_16; initial 0; levels 0-1. IL-5 is a homodimeric member of the short-chain subfamily of four a-helical bundle cytokines and is produced predominately by activated CD4+ T cells of the Th2 lymphokine secretotype. IL-5 has been shown to exhibit biologic activity on cells of diverse hemopoietic lineage, with important roles as a growth and differentiation factor for human eosinophils and as a chemotactic factor able to modulate integrin-dependent eosinophil adhesion to vascular endothelium.
- Cell_NKT_Helminth [cytosol]: symbol S_17; initial 0; levels 0-1. eggs induce the expansion of NKT (natural killer T) cells
- Cell_Dendritic_EBOV [cytosol]: symbol S_18; initial 0; levels 0-1. In the absence of external stimuli, DCs exist in a resting state in which they have only a limited ability to prime naive T cells. However, in response to infection, DCs undergo many phenotypic and functional changes, which coordinately result in an improved ability to interact with T cells and promote T cell clonal expansion and differentiation. This conversion of resting DCs into effector APCs is often loosely termed DC activation.
- Cell_Th1_EBOV [cytosol]: symbol S_19; initial 0; levels 0-1
- Cell_NK_Healthy [cytosol]: symbol S_21; initial 0; levels 0-1. NK cells constitute approximately 10% to 15% of the total blood lymphocytes and are found in several tissues, including the bone marrow, spleen, liver, omentum, intestine, peritoneal cavity, placenta and lung Natural killer (NK) cells are defined by their ability to spontaneously kill tumor cells and virally infected cells and are capable of recognizing and destroying a wide variety of target cells, including transplanted, antibody-coated, stressed, and transformed cells.
- TGFB [cytosol]: symbol S_22; initial 0; levels 0-1. Transforming growth factor-β (TGF-β) has long been recognized for its immunoregulatory functions in controlling inflammation.
- GM_CSF [cytosol]: symbol S_23; initial 0; levels 0-1. GM-CSF enhances antigen presentation, complement- and antibody-mediated phagocytosis, microbicidal capacity, leukocyte chemotaxis, and adhesion. The colony-stimulating factors (CSFs) are a group of cytokines central to the hematopoiesis of blood cells, the modulation of their functional responses, as well as the maintenance of homeostasis and overall immune competence. This group consists of the macrophage-CSF (M-CSF), granulocyte-CSF (G-CSF), granulocyte/macrophage-CSF (GM-CSF), and multi-CSF (IL-3). GM-CSF function at earlier stages of lineage commitment regulating the expansion and maturati
- Cell_Dendritic_Helminth [cytosol]: symbol S_24; initial 0; levels 0-1
- IL22 [cytosol]: symbol S_25; initial 0; levels 0-1. IL-22, a member of the IL-10 family, is preferentially produced by terminally differentiated Th17 cells, and thus it has been considered an effector cytokine of Th17 cells. IL-22 is also expressed by other immune cell subsets, including for example, Th1 cells, CD8+ T cells, NK-22 subset of natural killer cells, and CD11c+ dendritic cells (DCs).
- Cell_Th17_CandidaAlbicans [cytosol]: symbol S_26; initial 0; levels 0-1. T-helper 17 (Th17) cells are a new lineage of CD4(+) T cells that are characterized by their production of interleukin-17A (IL-17A). Th17 cells are a distinct IL-17-producing Th subset which is different from Th1 and Th2 lineages, producing hallmark cytokines IL-17A, IL-17F and IL-22
- Cell_Basophil_Helminth [cytosol]: symbol S_27; initial 0; levels 0-1. Basophil is a type of white blood cell produced in the bone marrow [1].
- Cell_Eosinophil_Healthy [cytosol]: symbol S_28; initial 0; levels 0-1. Eosinophils are multifunctional leukocytes implicated in the pathogenesis of numerous inflammatory processes including parasitic helminth, bacterial and viral infections, tissue injury, tumor immunity, and allergic diseases. Timely regulation of eosinophil activation and apoptosis is crucial to develop beneficial immune response and to avoid tissue damage and induce resolution of inflammation. Eosinophils have been shown to possess the ability to perform numerous immune functions, including antigen presentation and exacerbation of inflammatory responses through their capacity to release a rang
- Cell_Macrophage_Healthy [cytosol]: symbol S_30; initial 0; levels 0-1. Macrophages are the cells targeted for infection by the bacterium as well as key effector cells for clearance of the pathogen. Macrophages secrete a variety of pro-inflammatory products, including cytokines such as TNF-a, IL-1, IL-6 and IL-18, and their modulators
- Cell_Monocytes_Healthy [cytosol]: symbol S_31; initial 0; levels 0-1
- Cell_cDendritic [cytosol]: symbol S_32; initial 0; levels 0-1
- ROS [cytosol]: symbol S_33; initial 0; levels 0-1. The production of reactive oxygen species (ROS), via consumption of oxygen in a so-called oxidative burst, is one of the earliest cellular responses following successful pathogen recognition.
- Cell_Endothelial_Helminth [cytosol]: symbol S_34; initial 0; levels 0-1
- IL27 [cytosol]: symbol S_35; initial 0; levels 0-1. IL-27 is a novel IL-6/IL-12 family cytokine that is considered to play a role in Th1 differentiation
- Cell_Keratinocytes_HPV [cytosol]: symbol S_36; initial 0; levels 0-1. Undifferentiated basal KC are the target of HPV infection but also the first line of defense.
- Param_HealthyState4 [cytosol]: symbol S_37; initial 0; levels 0-1. Dummy node for healthy state.
- Cell_Epithelial_CandidaAlbicans [cytosol]: symbol S_39; initial 0; levels 0-1. Infection of epithelial cells by C. albicans
- Cell_Eosinophil_Helminth [cytosol]: symbol S_40; initial 0; levels 0-1. Eosinophils (EOS) are known to be important effector cells in allergic diseases and helminthic infections
- Cell_NK_HPV [cytosol]: symbol S_41; initial 0; levels 0-1
- PV_HPV [cytosol]: symbol S_42; initial 0; levels 0-1
- Param_HealthyState5 [cytosol]: symbol S_43; initial 0; levels 0-1. Dummy node for healthy state.
- Cell_CD4_HIV_infected [cytosol]: symbol S_44; initial 0; levels 0-1
- Cell_Neutrophil_CandidaAlbicans [cytosol]: symbol S_45; initial 0; levels 0-1. Neutrophils are the major effector cell of innate immunity and possess a dual role in antifungal responses. First, they phagocytose and kill infecting Candida cells
- Param_HealthyState2 [cytosol]: symbol S_46; initial 0; levels 0-1. Dummy node for healthy state.
- Cell_Macrophage_Mtb [cytosol]: symbol S_47; initial 0; levels 0-1. Interferon-γ, tumor necrosis factor, and interleukin-18 cooperate to control growth of Mycobacterium tuberculosis in human macrophages
- Cell_CD4_Naive [cytosol]: symbol S_49; initial 0; levels 0-1
- Cell_Epithelial_Healthy [cytosol]: symbol S_50; initial 0; levels 0-1. Airway epithelial cells have a potential to participate in regulation of local homeostasis by releasing active compounds including cytokines and growth factors. Several factors such as transforming growth factor-beta and endothelin have been shown to regulate airway epithelial cell functions through an autocrine mechanism.
- PAF [cytosol]: symbol S_51; initial 0; levels 0-1
- Cell_Macrophage_PF [cytosol]: symbol S_52; initial 0; levels 0-1. Macrophage activation occurs in response to products derived from or associated with parasitic infections and promotes antiparasitic functionalities as well as those involved in tissue repair and remodeling
- Cell_B_HIV [cytosol]: symbol S_53; initial 0; levels 0-1
- MIP1a [cytosol]: symbol S_54; initial 0; levels 0-1. Monocyte-derived human macrophages and peripheral blood mononuclear cells infected with ebola virus secrete MIP-1alpha and TNF-alpha
- PV_EBOV [cytosol]: symbol S_55; initial 0; levels 0-1
- Cell_Macrophage_Leishmania [cytosol]: symbol S_56; initial 0; levels 0-1. Macrophage activation occurs in response to products derived from or associated with parasitic infections, and promotes antiparasitic functionalities as well as those involved in tissue repair and remodeling
- Param_HealthyState9 [cytosol]: symbol S_57; initial 0; levels 0-1. Dummy node for healthy state.
- IL33 [cytosol]: symbol S_58; initial 0; levels 0-1. IL-33 is a recently characterized IL-1 family cytokine and found to be expressed in inflammatory diseases, including severe asthma and inflammatory bowl disease. Recombinant IL-33 has been shown to enhance Th2-associated immune responses and potently increase mast cell proliferation and cytokine production. While IL-33 is constitutively expressed in endothelial and epithelial cells, where it may function as a transcriptional regulator, cellular sources of IL-33 and its role in inflammation remain unclear.
- IL4 [cytosol]: symbol S_59; initial 0; levels 0-1. The biological functions of IL-4 include stimulation of T- and B-cell proliferation, induction of anti-CD40-dependent IgE class switching, and the upregulation of MHC-class II and CD23 expression on B cells and macrophages IL-4 is instrumental in the development and progression of allergy and atopic disease.
- Cell_Dendritic_IAV [cytosol]: symbol S_60; initial 0; levels 0-1
- Cell_LC_HIV [cytosol]: symbol S_61; initial 0; levels 0-1
- Param_HealthyState6 [cytosol]: symbol S_62; initial 0; levels 0-1. Dummy node for healthy state.
- Param_HealthyState3 [cytosol]: symbol S_63; initial 0; levels 0-1. Dummy node for healthy state.
- IgA [cytosol]: symbol S_64; initial 0; levels 0-1. The high prevalence of IgA in mucosal areas is a result of a cooperation between plasma cells that produce polymeric IgA (pIgA), and mucosal epithelial cells that express an immunoglobulin receptor called the polymeric Ig receptor (pIgR).
- IL13 [cytosol]: symbol S_65; initial 0; levels 0-1. IL-13 is instrumental in the development and progression of allergy and atopic disease.
- Cell_CD8_EBOV [cytosol]: symbol S_66; initial 0; levels 0-1. CD8 CTL cells are essential for protection against viruses, intracellular bacteria infection and tumor cells.
- Cell_pKeratinocytes [cytosol]: symbol S_67; initial 0; levels 0-1. primitive keratinocytes
- Cell_CD8_HIV [cytosol]: symbol S_68; initial 0; levels 0-1. CD8 CTL cells are essential for protection against viruses, intracellular bacteria infection and tumor cells.
- Cell_ILC2_Helminth [cytosol]: symbol S_69; initial 0; levels 0-1. group 2 innate lymphoid cells (ILC2s) function as accessory cells by producing the key TH2-regulating cytokine IL-4
- Cell_B_Healthy [cytosol]: symbol S_70; initial 0; levels 0-1. Resting B cells possess little or no costimulatory activity, and have been reported to be ineffective APC for naive T cells in vitro.
- Cell_Monocytes_EBOV [cytosol]: symbol S_71; initial 0; levels 0-1
- Cell_B_Helminth [cytosol]: symbol S_72; initial 0; levels 0-1. Activated B cells proliferate and differentiate into antibody-producing cells, long-lived plasma cells after immunization or infection. B cells has both MHC I and MHC II on its surface.
- IL23 [cytosol]: symbol S_73; initial 0; levels 0-1. IL-23 promotes a T cell population characterized by the production of IL-17, IL-17F, TNF, IL-6, and other additional novel factors. Interleukin (IL)-23 is a heterodimeric cytokine composed of a unique p19 subunit, and a common p40 subunit shared with IL-12. IL-12 is important for the development of T helper (Th)1 cells that are essential for host defense and tumor suppression. In contrast, IL-23 does not promote the development of interferon-gamma-producing Th1 cells, but is one of the essential factors required for the expansion of a pathogenic CD4(+) T cell population, which is characterized
- Cell_Macrophage_HIV [cytosol]: symbol S_74; initial 0; levels 0-1. Cells of the monocyte/macrophage lineage are among the first that are infected by HIV. Macrophages are major targets for infection by human immunodeficiency virus type 1 (HIV-1) HIV targets CD4+ T cells and macrophages, which become infected after a viral entry process involving interaction between the viral envelope gp120 protein and a cellular CD4-coreceptor complex
- Cell_Keratinocytes_Healthy [cytosol]: symbol S_76; initial 0; levels 0-1
- Cell_Treg_PF [cytosol]: symbol S_77; initial 0; levels 0-1
- Cell_LC_Healthy [cytosol]: symbol S_78; initial 0; levels 0-1. Human Langurhans cells (LC) are CDla+ dendritic cells (DC) that function as potent antigen-presenting cells for primzry and secondary immune responses. Langerhans cells (LC) are immature DC in the epidermis of the skin and play vital roles in immune response. After the uptake of antigens, LC mature and migrate via afferent lymphatics into regional lymph nodes and present antigens to naive T cells. LC constitute 2-4% of epidermal cell population and within epidermis they are the only cells which express MHC class II antigens constitutively. LC play a key role in the initiation of T cell respons
- Cell_Th2_IAV [cytosol]: symbol S_79; initial 0; levels 0-1
- PV_IAV [cytosol]: symbol S_80; initial 0; levels 0-1
- IL17A [cytosol]: symbol S_81; initial 0; levels 0-1. Hyperproduction of IL-17 family cytokines, such as IL-17A, has been found in allergic asthmatic patients IL-17A can induce the release of IL-6, CXCL-8, granulocyte-macrophage colony-stimulating factor and CXCL1 from epithelial and vascular endothelial cells, CXCL8 from fibroblasts, and defensin from keratinocytes
- NO [cytosol]: symbol S_82; initial 0; levels 0-1. NO is a product of macrophages activated by cytokines, microbial compounds or both, is derived from the amino acid l-arginine by the enzymatic activity of inducible nitric oxide synthase (iNOS or NOS2) and functions as a tumoricidal and antimicrobial molecule in vitro and in vivo
- IgE [cytosol]: symbol S_83; initial 0; levels 0-1. IgE is synthesised by plasma cells. IgE's main function is immunity to parasites such as helminths like Schistosoma mansoni, Trichinella spiralis, and Fasciola hepatica. IgE is utilized during immune defense against certain protozoan parasites such as Plasmodium falciparum.
- IL6 [cytosol]: symbol S_84; initial 0; levels 0-1. The IL (interleukin)-6-type cytokines IL-6, IL-11, LIF (leukaemia inhibitory factor), OSM (oncostatin M), ciliary neurotrophic factor, cardiotrophin-1 and cardiotrophin-like cytokine are an important family of mediators involved in the regulation of the acute-phase response to injury and infection.
- Cell_Macrophage_CandidaAlbicans [cytosol]: symbol S_85; initial 0; levels 0-1. Macrophages are the first line of defense against Candidainfections and prevent spreading of the fungus after coloni-zation. Macrophages play a pivotal role in the prevention of Candida albicans infections. Yeast recognition and phagocytosis by macrophages is mediated by pattern recognition receptors (PRRs) that initiate downstream signal transduction cascades by protein phosphorylation and dephosphorylation. Candida albicans induces pro-inflammatory and anti-apoptotic signals in macrophages as revealed by quantitative proteomics and phosphoproteomics
- IL8 [cytosol]: symbol S_86; initial 0; levels 0-1. Interleukin 8 is a neutrophil-immunological and inflammatory reactions, which is proactivating peptide that was originally isolated from the induced by a variety of different cell types, including culture fluids of stimulated human monocytes. It is an important mediator of IL-8 is a member of a supergene family encoding a set of related cytokines with inflammatory and growth stimulating potential.
- Cell_Erythrocyte_PF [cytosol]: symbol S_87; initial 0; levels 0-1
- Cell_Neutrophil_Healthy [cytosol]: symbol S_88; initial 0; levels 0-1. Neutrophils play an important role in host defense against infectious agents and are also involved in the pathogenesis of a plethora of inflammatory conditions
- Cell_NK_Leishmania [cytosol]: symbol S_89; initial 0; levels 0-1
- Cell_Mast_Healthy [cytosol]: symbol S_90; initial 0; levels 0-1
- IL15 [cytosol]: symbol S_91; initial 0; levels 0-1
- G_CSF [cytosol]: symbol S_92; initial 0; levels 0-1. Granulocyte-macrophage colony-stimulating factor (GM-CSF) and granulocyte colony-stimulating factor (G-CSF) are two of the growing number of recognized cytokines involved in the regulation of hematopoiesis. The colony-stimulating factors (CSFs) are a group of cytokines central to the hematopoiesis of blood cells, the modulation of their functional responses, as well as the maintenance of homeostasis and overall immune competence. This group consists of the macrophage-CSF (M-CSF), granulocyte-CSF (G-CSF), granulocyte/macrophage-CSF (GM-CSF), and multi-CSF (IL-3). M-CSF and G-CSF are relatively
- iNOS [cytosol]: symbol S_93; initial 0; levels 0-1
- Cell_CD8_HPV [cytosol]: symbol S_94; initial 0; levels 0-1. CD8 CTL cells are essential for protection against viruses, intracellular bacteria infection and tumor cells.
- Cell_Neutrophil_Leishmania [cytosol]: symbol S_95; initial 0; levels 0-1
- Cell_Endothelial_Healthy [cytosol]: symbol S_97; initial 0; levels 0-1. Macrophages secrete a variety of pro-inflammatory products, including cytokines such as TNF-a, IL-1b, IL-6 and IL-18, and their modulators. One of the primary cellular targets of these inflammatory cytokines and modulatory factors is the endothelial cell, whose activation is crucial during inflammatory processes. This activation triggers a change from a non-thrombogenic surface to one in which circulating cells adhere to the apical membrane of endothelial cells. Endothelial cells (EC) play a critical role in coordinating leukocyte trafficking to specific tissues that regulate their activation,
- Param_HealthyState8 [cytosol]: symbol S_98; initial 0; levels 0-1. Dummy node for healthy state.
- Cell_Th2_Helminth [cytosol]: symbol S_99; initial 0; levels 0-1. Most allergen- or helminth-antigen-specific human CD4+ T-cell clones exhibit a Th2 phenotype Th2 cells secrete the cytokines IL-4, IL-5, IL-10 and IL-13, which effect humoral immunity to helminthic parasites and are responsible for immune responses to persistent antigens, for instance allergens
- Param_HealthyState11 [cytosol]: symbol S_100; initial 0; levels 0-1. Dummy node for healthy state.
- Cell_Erythrocyte_Healthy [cytosol]: symbol S_101; initial 0; levels 0-1
- Cell_CD4_HIV [cytosol]: symbol S_103; initial 0; levels 0-1
- Organ_Failure_EBOV [cytosol]: symbol S_104; initial 0; levels 0-1
- Cell_Th1_Mtb [cytosol]: symbol S_105; initial 0; levels 0-1. Mtb activated Th1 cells
- Cell_Dendritic_Mtb [cytosol]: symbol S_107; initial 0; levels 0-1. Mtb infected Dendritic cells
- Cell_Macrophage_EBOV [cytosol]: symbol S_108; initial 0; levels 0-1
- Cell_NK_HIV [cytosol]: symbol S_109; initial 0; levels 0-1
- IL1 [cytosol]: symbol S_110; initial 0; levels 0-1. IL-1 plays a role in the initial response of T cells to Ag associated with MHC Ag
- Cell_Hepatocytes_EBOV [cytosol]: symbol S_111; initial 0; levels 0-1
- Cell_NK_PF [cytosol]: symbol S_113; initial 0; levels 0-1. Natural killer (NK) cells are found in blood, in secondary lymphoid organs as well as in peripheral non-lymphoid tissues.
- Cell_Treg_HIV [cytosol]: symbol S_114; initial 0; levels 0-1
- IL10 [cytosol]: symbol S_115; initial 0; levels 0-1. IL-10 is produced by almost all cell types within the innate (including macrophages, monocytes, dendritic cells (DCs), mast cells, neutrophils, eosinophils and natural killer cells) and adaptive (including CD4+ T cells, CD8+ T cells and B cells) immune systems. Interleukin-10 (IL-10) is an intensively investigated pleiotropic cytokine that exertsmostly antiinflammatory effects. It is mainly involved in the resolution of inflammatoryreactions thereby playing a key role in controlling inflammatory processes IL-10 inhibits B-cell proliferation
- Cell_monocytes_leishmania [cytosol]: symbol S_116; initial 0; levels 0-1
- Amastgotes_Leishmania [cytosol]: symbol S_117; initial 0; levels 0-1. Leishmania replicates in macrophages and Dendritic cells
- Cell_Epithelial_IAV [cytosol]: symbol S_118; initial 0; levels 0-1. Influenza virus infect epithelial cells
- Cell_Treg_IAV [cytosol]: symbol S_119; initial 0; levels 0-1
- Cell_Dendritic_HIV [cytosol]: symbol S_120; initial 0; levels 0-1
- Apoptosis_Macrophage_Mtb [cytosol]: symbol S_121; initial 0; levels 0-1. Two different forms of death are commonly observed when Mycobacterium tuberculosis (Mtb)-infected macrophages die: (i) necrosis, a death modality defined by cell lysis and (ii) apoptosis, a form of death that maintains an intact plasma membrane. Necrosis is a mechanism used by bacteria to exit the macrophage, evade host defenses, and spread. In contrast, apoptosis of infected macrophages is associated with diminished pathogen viability. Apoptosis occurs when tumor necrosis factor activates the extrinsic death domain pathway, leading to caspase-8 activation.
- IFNg [cytosol]: symbol S_122; initial 0; levels 0-1. IFNγ is produced predominantly by natural killer (NK) and natural killer T (NKT) cells as part of the innate immune response, and by CD4 Th1 and CD8 cytotoxic T lymphocyte (CTL) effector T cells once antigen-specific immunity develops. IFNγ is secreted by T helper cells (specifically, Th1 cells), cytotoxic T cells (TC cells) and NK cells only.
- IL12 [cytosol]: symbol S_123; initial 0; levels 0-1. IL12 is a heterodimeric cytokine produced by phagocytic and other cells with important physiologic and pathologic properties. Regulated IL-12 production is crucial for the generation of protective Thl responses to infectious agents. In contrast, IL-12 excess contributes to the pathogenesis of a variety of autoimmune and inflammatory disorders.